Organism: Homo sapiens
Source: KEGG-PC, pathway

Members (11):
1. AKR1B1, ALDH3A2, CRYL1, DCXR, DHDH, GUSB, Q5DT02, RPEL1, UGDH, UGP2, XYLB

Category: Pentose and glucuronate interconversions